Pathway figure: Generation of B10 cells via in vitro stimulation of TLR pathways
Paper: Expansion of B10 cells in vitro: Pathways, techniques and applications in transplantation (Review). Dayue Zhao, et al. Int J Mol Med. 2025 Feb;55(2). PMC11670864, F1
Automatic matches of the figure's words to Homo sapiens gene names (unchecked): TLR9, MYD88, 100187907, TLR4, BLNK, BLK, TRAF3, IK, IRF3

Caption: Generation of B10 cells via in vitro stimulation of TLR pathways. LPS, CpG ODN and other stimulants added in vitro activate the TLR/MyD88 signaling pathway through TLR4 and TLR9 receptors, promoting the activation of MAPK pathway, NF-κB and STAT3 phosphorylation, causing transcription factors to enter the nucleus. After binding promoter sequences of suppressor genes such as IL-10, molecules such as NF-κB and AP-1, can promote their expression and exert immunosuppressive function. Cytokines such as IL-6, which are expressed as a result of TLR activation, cause STAT3 phosphorylation through the JAK/STAT pathway. Phosphorylated STAT3 promotes the expression of Blimp-1 and other factors, leading to the differentiation of B cells into Bregs. In addition, TLR3, 4 and 5 activate the Myd88-independent pathway and cause B cell differentiation toward Bregs. Futher, BCR and CD19 signaling pathways work together to promote production of IL-10. LPS, lipopolysaccharide; CpG ODN, Cytosine-phosphate-Guanine oligodeoxynucleotide; TLR, toll-like receptor; Blimp, B lymphocyte-induced maturation protein; Breg, regulatory B cell; BCR, B cell receptor; IRAK, Interleukin-1 receptor-associated kinase; TRAF, TNF receptor-associated factor; BLNK, B cell linker protein; Btk, Bruton's tyrosine kinase; TRIF, TIR-domain-containing adapter-inducing interferon-β; AP, activator protein; IRF, interferon regulatory factor; IKK, IκB kinase; TBK, TANK-binding kinase
